Organism: Bifidobacterium longum NCC2705
Source: RegPrecise 3
Regulator type: Transcription factor
Size: 12 genes in 8 operons
Method: comparative genomics reconstruction; positions are relative to the first gene's start codon

Regulated operons:
Operon pgi
  Site: ATGCAAACGATGGCAA at -142 (score 5.1)
  pgi (BL0279): Glucose-6-phosphate isomerase (EC 5.3.1.9)
Operon glgP
  Sites: ATGCAAACGATGGCAT at -105 (score 5); ATGAGAACGTATGCAA at -48 (score 4.9)
  glgP (BL0597): Glycogen phosphorylase (EC 2.4.1.1)
Operon malR1
  Site: TTGCAAACGTTTGTAA at -116 (score 5.4)
  malR1 (BL0142): Transcriptional regulator of maltose/maltodextrin utilization, LacI family
Operon malE
  Sites: TTGCGAACGCTTGCAT at -226 (score 4.6); TTGCTATCGTTTGCAA at -127 (score 5.1)
  malE (BL0141): Maltose/maltodextrin ABC transporter, substrate binding protein
Operon glcP-pgm
  Site: CTGCAATCGTTGTCAA at -283 (score 4.9)
  glcP (BL1631): D-Glucose-proton symporter
  pgm (BL1630): Phosphoglucomutase (EC 5.4.2.2)
Operon malQ-malR2-aglA
  Site: TTGCAATCGTTGTCAA at -145 (score 5.2)
  malQ (BL0527): 4-alpha-glucanotransferase (amylomaltase) (EC 2.4.1.25)
  malR2 (BL0528): Transcriptional regulator of maltose/maltodextrin utilization, LacI family
  aglA (BL0529): Alpha-glucosidase (EC 3.2.1.20)
Operon malF-malG
  Site: TTACAAACGTTTGCAA at -180 (score 5.4)
  malF (BL0143): Maltose/maltodextrin ABC transporter, permease protein 1
  malG (BL0144): Maltose/maltodextrin ABC transporter, permease protein 2
Operon ppgK
  Site: ATGCACACGTTTGCAC at -111 (score 4.9)
  ppgK (BL0047): Polyphosphate glucokinase (EC 2.7.1.63)

Regulon: MalR1/MalR2/MalR3 regulon
Biological process: Maltose utilization; Maltodextrin utilization
Effector: Maltose
Regulator family: LacI
Regulator locus tag: BL0142, BL0528
Regulog: MalR1/MalR2/MalR3 - Bifidobacteriaceae
